Organism: Homo sapiens
Category: Metabolite Pathway / Drug Action

Description
Diphenylpyraline is a first-generation piperidine H1-antihistamine. H1-antihistamines interfere with the agonist action of histamine at the H1 receptor and are administered to attenuate inflammatory process in order to treat conditions such as allergic rhinitis, allergic conjunctivitis, and urticaria. Reducing the activity of the NF-κB immune response transcription factor through the phospholipase C and the phosphatidylinositol (PIP2) signalling pathways also decreases antigen presentation and the expression of pro-inflammatory cytokines, cell adhesion molecules, and chemotactic factors. Furthermore, lowering calcium ion concentration leads to increased mast cell stability which reduces further histamine release. First-generation antihistamines readily cross the blood-brain barrier and cause sedation and other adverse central nervous system (CNS) effects (e.g. nervousness and insomnia). Second-generation antihistamines are more selective for H1-receptors of the peripheral nervous system (PNS) and do not cross the blood-brain barrier. Consequently, these newer drugs elicit fewer adverse drug reactions.

Proteins
Gβ (GNB1, P62873); Protein kinase C beta type (PRKCB, P05771); Inositol 1,4,5-trisphosphate receptor type 1 (ITPR1, Q14643); Guanine nucleotide-binding protein G(q) subunit alpha (GNAQ, P50148); 1-phosphatidylinositol 4,5-bisphosphate phosphodiesterase beta-1 (PLCB1, Q9NQ66); Gγ (GNG2, P59768); Nuclear factor NF-kappa-B p105 subunit (NFKB1, P19838); Histamine H1 receptor (HRH1, P35367)

Metabolites
1,2-diacyl-sn-glycerol; Calcium; Diphenylpyraline; Guanosine diphosphate; Guanosine triphosphate; Histamine; Inositol 1,4,5-trisphosphate; Water; phosphatidylinositol 4,5-bisphosphate

Steps
1. Transport: Calcium [Endoplasmic Reticulum] => Calcium [Cytoplasm]; transporter: Inositol 1,4,5-trisphosphate receptor type 1 (ITPR1)
2. Histamine H1 receptor (Homo sapiens)_Gαq (Homo sapiens)_Guanosine diphosphate_Gβγ (Homo sapiens) (HRH1, GNAQ, GNB1, GNG2) => Histamine_Histamine H1 receptor (Homo sapiens) (HRH1) + Guanosine triphosphate_Gαq (Homo sapiens) (GNAQ) + Gβγ (GNB1, GNG2); in Cell Membrane
3. Water + phosphatidylinositol 4,5-bisphosphate => 1,2-diacyl-sn-glycerol + Inositol 1,4,5-trisphosphate; catalysed by 1-phosphatidylinositol 4,5-bisphosphate phosphodiesterase beta-1 (PLCB1); in Cell Membrane

Regulation
[Guanosine triphosphate:Gαq] activates (+) Phospholipase C, beta 1
Histamine activates (+) [Histamine H1 receptor:Gαq:Guanosine diphosphate:Gβγ]
1,2-Diacyl-sn-glycerol activates (+) protein kinase C beta
Inositol 1,4,5-trisphosphate activates (+) Inositol 1,4,5-trisphosphate receptor type 1 (ITPR1)
protein kinase C beta activates (+) Nuclear factor NF-kappa-B p105 subunit (NFKB1)
Calcium activates (+) protein kinase C beta
Diphenylpyraline inhibits (-) [Histamine:Histamine H1 receptor]

Linked pathways
Mast Cells Release Histamine via Histamine

References
PMID 22035879, PMID 7913608, PMID 2174351, PMID 11118617, PMID 10760467, PMID 9628581, PMID 27108799, PMID 3095147, PMID 16710414, PMID 10833460, PMID 17974005

Pathway: Diphenylpyraline H1-Antihistamine Action (SMP0058908, PW059841)